Possible Homo sapiens genes, matched automatically to the figure's text: VHL, GC, LPA
Possible Mus musculus genes, matched automatically to the figure's text: Vhl, Gc, ras, oh

Caption: A summarization of metabolic reprogramming or altered metabolic events in renal cell carcinoma (RCC). Inactivation of the tumor suppressor gene VHL through deletion or mutation is a key factor for the metabolic reprogramming in RCC cells. Loss of VHL leads to the deregulation of the hypoxia-inducible factor (HIF) family of transcription factors and other oncogenic signaling events, including the hyperactivation of Ras-phosphoinositide 3-kinase (PI3K)–AKT–mechanistic target of rapamycin (mTOR) pathway(s); they contribute to the reprogramming of multiple metabolic events in renal cancer cells. In RCC cells, upregulation of glucose transporters (GLUT or SGLT) increase glucose uptake and is catabolized through an elevated aerobic glycolysis (Warburg effect) and lactate fermentation. The upregulated pentose phosphate pathway provides reducing equivalents (NADPH) to inhibit the oxidative stress and ribose precursors for nucleotide synthesis needed for the rapidly growing cells. Increased efflux of lactate contributes to an immunosuppressive tumor microenvironment. The TCA cycle is downregulated in renal cancer cells due to lower conversion rate of pyruvate to acetyl-CoA and suppression of intermediates like fumarate and α-ketoglutarate. In RCC, lipid synthesis predominates over lipid degradation. The β-oxidation pathway of lipids is downregulated and contains the levels of acetyl-CoA to feed the TCA cycle. However, the synthesis of carnitine, fatty acids, phospholipids and cholesterol are upregulated in RCC. Urea cycle is downregulated in renal cancer cells which decreases the catabolism of amino acids like arginine and glutamine. The RCC cells take up increased amounts of glutamine for the synthesis of fatty acids through reductive carboxylation. The elevated glutamine in RCC also adds to the upregulated glutathione/oxidized glutathione (GSH/GSSG) pathway to neutralize the oxidative stress and reactive oxygen species (ROS). Metabolism of the amino acid tryptophan through the kynurenine (KN) pathway is upregulated to generate an elevated level of immunosuppressants like kynurenine and quinolinate. Thus, reprogramming of metabolic pathways produces energy (ATP) and other molecules like lipids, phospholipids and ribose sugars essential for cellular proliferation and enables renal cancer cells to endure hypoxia, nutrient exhaustion and oxidative stress, as well as evade the immune system for survival.
Paper: Metabolic Reprogramming in Renal Cancer: Events of a Metabolic Disease. Samik Chakraborty, et al. Biochim Biophys Acta Rev Cancer. ;1876(1):188559-188559. PMC8349779, F5
Pathway figure: Altered metabolic events in renal cell carcinoma (RCC)
